uncharacterized protein
KEGG ortholog K09974

[Functional classification]
KEGG Orthology (KO) > Not Included in Pathway or Brite > Poorly characterized > Function unknown

[Genes in model organisms]
Escherichia coli K-12 MG1655: yijF
Pseudomonas aeruginosa PAO1: PA1573

[Cross-references]
COG: COG3738
